Target: POU2F1
Organism: Homo sapiens
Identifier: P14859
Protein name: POU domain, class 2, transcription factor 1

Regulation collected from pathway and interaction resources:
- POU2AF1 (POU domain class 2-associating factor 1) activates POU2F1 [BioGRID, HINT, HPRD, Lit-BM-17, SIGNOR; PMID 10541551, 11380252, 9418884, 12727885]
- PRKDC (DNA-dependent protein kinase catalytic subunit) inhibits POU2F1 [BioGRID, HINT, PhosphoSite, SIGNOR, iPTMnet; PMID 14612514, 17213819, 9368058]
- CDK7 (Cyclin-dependent kinase 7) acts on POU2F1 [HPRD, PhosphoNetworks, PhosphoPoint, PhosphoSite, iPTMnet, phosphoELM; PMID 1684878, 9368058]
- HMGB2 (High mobility group protein B2) activates POU2F1 [HPRD, SIGNOR, SPIKE; PMID 7720710, 16189514]
- NEK6 (Serine/threonine-protein kinase Nek6) acts on POU2F1 [Sparser, iPTMnet; PMID 21897860, 25937278]
- PRKAA1 (5'-AMP-activated protein kinase catalytic subunit alpha-1) inhibits POU2F1 [PhosphoSite, SIGNOR, iPTMnet; PMID 1684878, 9368058]
- GAPDH (Glyceraldehyde-3-phosphate dehydrogenase) activates POU2F1 [SPIKE; PMID 12887926]
- PER2 (Period circadian protein homolog 2) inhibits POU2F1 [SIGNOR; PMID 23836662]
- Signalling regulators without a cited paper, each acts on POU2F1: CDK2, PRKACA [HPRD, PhosphoSite, iPTMnet, phosphoELM]; PRKAB1 [PhosphoSite, iPTMnet]; PRKX, PRKY [HPRD, PhosphoSite, phosphoELM]
- Signalling regulators without a cited paper, each activates POU2F1: IL6 [Wang]
- HNF4A (Hepatocyte nuclear factor 4-alpha) induces transcription of POU2F1 [ExTRI, GEREDB, NTNU.Curated, PAZAR, DoRothEA confidence D; PMID 16436500, 18845576, 22808265, 24399729]
- E2F4 (Transcription factor E2F4) regulates transcription of POU2F1 [HTRIdb, PAZAR, ReMap, DoRothEA confidence B; PMID 17531812]
- FOXP3 (Forkhead box protein P3) regulates transcription of POU2F1 [HTRIdb; PMID 20554955]
- HNF1A (Hepatocyte nuclear factor 1-alpha) induces transcription of POU2F1 [ExTRI, NTNU.Curated; PMID 23922447]
- NR0B2 (Nuclear receptor subfamily 0 group B member 2) induces transcription of POU2F1 [NTNU.Curated; PMID 16436500]
- PPARG (Peroxisome proliferator-activated receptor gamma) induces transcription of POU2F1 [GEREDB, RegNetwork, TRED, TRRUST, DoRothEA confidence A; PMID 12881480]
- STAT3 (Signal transducer and activator of transcription 3) induces transcription of POU2F1 [ExTRI, NTNU.Curated, TRRUST, DoRothEA confidence D; PMID 23172665]
- USF1 (Upstream stimulatory factor 1) induces transcription of POU2F1 [NTNU.Curated, TRRUST, DoRothEA confidence D; PMID 18845576]
- USF2 (Upstream stimulatory factor 2) induces transcription of POU2F1 [NTNU.Curated, TRRUST, DoRothEA confidence D; PMID 18845576]
- Phosphorylation at Ser78 by PRKDC [PhosphoSite]
- Phosphorylation at Ser81 by PRKDC [PhosphoSite]
- Phosphorylation at Ser85 by PRKDC [PhosphoSite]
- Phosphorylation at Ser88 by PRKDC [PhosphoSite]
- Phosphorylation at Ser92 by PRKDC [PhosphoSite]
- Phosphorylation at Thr100 by PRKDC [PhosphoSite]
- Phosphorylation at Ser101 by PRKDC [PhosphoSite]
- Phosphorylation at Ser104 by PRKDC [PhosphoSite]
- Phosphorylation at Ser108 by PRKDC [PhosphoSite]
- Phosphorylation at Ser111 by PRKDC [PhosphoSite]
- Phosphorylation at Ser115 by PRKDC [PhosphoSite]
- Phosphorylation at Thr123 by PRKDC [PhosphoSite]
- Phosphorylation at Ser141 by PRKDC [PhosphoSite]
- Phosphorylation at Ser143 by PRKDC [PhosphoSite]
- Phosphorylation at Ser147 by PRKDC [PhosphoSite]
- Phosphorylation at Thr162 by PRKDC [PhosphoSite]
- Phosphorylation at Ser164 by PRKDC [PhosphoSite]
- Phosphorylation at Ser166 by PRKDC [PhosphoSite]
- Phosphorylation at Ser167 by PRKDC [PhosphoSite]
- Phosphorylation at Ser170 by PRKDC [PhosphoSite]
- Phosphorylation at Thr185 by PRKDC [PhosphoSite]
- Phosphorylation at Ser190 by PRKDC [PhosphoSite]
- Phosphorylation at Thr226 by PRKDC [PhosphoSite, SIGNOR; PMID 9368058]
- Phosphorylation at Ser232 by PRKDC [PhosphoSite, SIGNOR; PMID 9368058]
- Phosphorylation at Thr249 by PRKDC [PhosphoSite]
- Phosphorylation at Ser255 by PRKDC [PhosphoSite]
- Phosphorylation at Ser292 by CDK2 [HPRD, PhosphoSite, phosphoELM]
- Phosphorylation at Thr293 by CDK2 [HPRD, PhosphoSite, phosphoELM]
- Phosphorylation at Ser335 by PRKAA1 [PhosphoSite]; PRKAB1 [PhosphoSite]
- Phosphorylation at Ser385 by CDK7 [KEA, phosphoELM; PMID 1684878, 9368058]; PRKAA1 [SIGNOR; PMID 1684878, 9368058]; PRKACA [PhosphoSite]
- Phosphorylation at Ser408 by CDK7 [HPRD, PhosphoSite, phosphoELM]; PRKACA [HPRD, PhosphoSite, phosphoELM]; PRKX [HPRD, PhosphoSite, phosphoELM]; PRKY [HPRD, PhosphoSite, phosphoELM]
- Binding partners, no direction known: AR [Cui2007, HPRD, NetPath, SPIKE, Wang; PMID 10480874, 11096094, 16713569]; BARD1 [HPRD, SPIKE; PMID 11777930, 16713569]; BRCA1 [BioGRID, HPRD, Wang; PMID 11777930]; HCFC1 [BioGRID, HINT, SPIKE; PMID 10629049, 8454622, 9889203, 17145710]; MNAT1 [HPRD, Lit-BM-17, SPIKE; PMID 9368058, 16189514]; NFYA [HINT, HPRD, HuRI, SPIKE; PMID 11777930, 16189514]; NR3C1 [BioGRID, HINT, HPRD; PMID 11997177, 10480874, 10490647, 9584182, 11096094, 14522952]; PARP1 [HPRD, Lit-BM-17; PMID 9537509]; POU2F1 [BioGRID, HINT, HPRD, HuRI; PMID 11583619, 10541551, 7720710]; RARA [HPRD, SPIKE; PMID 10480874]; RELA [HPRD, SPIKE; PMID 12019209, 16189514]; RXRA [BioGRID, HINT, HPRD, SPIKE; PMID 10383413, 10480874, 16189514]; SNAPC4 [BioGRID, HINT, HPRD, Lit-BM-17; PMID 11856838, 11056176, 9418884]; SOX2 [HINT, HPRD; PMID 12923055, 14559893]; SP1 [HINT, HPRD, IntAct, Lit-BM-17, SPIKE; PMID 10976766, 19070619, 8668525, 9525610, 16713569]; STAT5A [HPRD, InnateDB; PMID 14645506]; STAT5B [HPRD, InnateDB; PMID 14645506]; TBP [DIP, HPRD, SPIKE; PMID 8202368, 16713569]; XRCC6 [HPRD, SPIKE; PMID 12672812, 16189514]

Intercellular roles and location: intracellular
NetPath pathways: Androgen receptor (AR)